PLK3: innate immunity interactions
Curated in InnateDB. Organism: Homo sapiens.

- PLK3 interacts with JUN (physical association). coimmunoprecipitation, corneal epithelial cell, corneal epithelium, PMID 17804415